Organism: Homo sapiens

Regulation collected from pathway and interaction resources:
AR (Androgen receptor) regulates transcription of [this gene product] [HTRIdb; PMID 20610535]

Intercellular roles and location: intracellular, transmembrane, transmembrane predicted

Target: MANBAL
Identifier: Q9NQG1
Protein name: Protein MANBAL